Organism: Homo sapiens

Regulation collected from pathway and interaction resources:
- AR (Androgen receptor) regulates transcription of [this gene product] [HTRIdb; PMID 20610535]
- STAT6 (Signal transducer and activator of transcription 6) regulates transcription of [this gene product] [PAZAR; PMID 21828071]
- hsa-miR-146b-3p targets the mRNA of [this gene product] [miRTarBase; PMID 31735554]
- hsa-miR-21 targets the mRNA of [this gene product] [miRTarBase; PMID 31735554]
- hsa-miR-5571-3p targets the mRNA of [this gene product] [miRTarBase; PMID 31735554]
- hsa-miR-6503-3p targets the mRNA of [this gene product] [miRTarBase; PMID 31735554]

Target: ENO4
Identifier: A6NNW6
Protein name: Enolase 4